IV3Gala,IV2Fuc,II3NeuAc-Gg4-Cer
KEGG glycan G04809
Also called: (D/LGalNAc)1 (Gal)3 (Glc)1 (LFuc)1 (Neu5Ac)1 (Cer)1

Properties:
* Mass: 1289.2 (Cer)
* Composition: (D/LGalNAc)1 (Gal)3 (Glc)1 (LFuc)1 (Neu5Ac)1 (Cer)1

Cross-references:
* CCSD
* GlyTouCan: G67821EI
* JCGGDB: JCGG-STR031340
